# ABCC2 (ATP-binding cassette sub-family C member 2, Q92887), Homo sapiens

Lipid metabolism enzyme curated in SwissLipids (SLP:000001599). Curated reactions: 1.

1. taurolithocholate sulfate + ATP + H2O => phosphate + ADP + taurolithocholate sulfate + H+ (RHEA:50085)